# LINC00869
Organism: Homo sapiens
Identifier: P0C866
Protein name: Putative uncharacterized protein encoded by LINC00869

Regulation collected from pathway and interaction resources:
- FOXP3 (Forkhead box protein P3) regulates transcription of LINC00869 [HTRIdb; PMID 20554955]